Relations of Homo sapiens TCOF1 in PhosphoSitePlus, through Pathway Commons

TCOF1 has its phosphorylation controlled by CDK1 [PMID 17287340, 17446864, 17924679, 18187866, 18212344, 18220336 and 48 more]; CDKL5 [PMID 17287340, 34605059]; CSNK2A1 [PMID 25064736].